Folate biosynthesis in Zymomonas mobilis
Subsystem of Zymomonas mobilis ZM4 (BioModels BIOMD0000001088), a genome-scale metabolic model of Zymomonas mobilis. It holds 20 reactions and 11 genes.
The model assigns no subsystems; reactions are grouped by the KEGG pathway of their KEGG reaction, so a group may be only a fragment of its pathway.

1. para-aminobenzoate synthetase component I AND II (R01716), EC 2.6.1.85
   L-Glutamine; L-2-Aminoglutaramic acid + Chorismate; Chorismic acid; (3R,4R)-3-[(1-Carboxyethenyl)oxy]-4-hydroxycyclohexa-1,5-diene-1-carboxylate -> L-Glutamate; L-Glutamic acid; L-Glutaminic acid; Glutamate + 4-Amino-4-deoxychorismate; ADC  (cytoplasm)
   Genes: Q5NRB7 and Q5NRB6

2. dihydrofolate synthase or folylpolyglutamate synthase (R02237), EC 6.3.2.12, 6.3.2.17
   ATP; Adenosine 5'-triphosphate + L-Glutamate; L-Glutamic acid; L-Glutaminic acid; Glutamate + Dihydropteroate; 7,8-Dihydropteroate -> ADP; Adenosine 5'-diphosphate + Orthophosphate; Phosphate; Phosphoric acid; Orthophosphoric acid + H+;Hydron + Dihydrofolate; Dihydrofolic acid; 7,8-Dihydrofolate; 7,8-Dihydrofolic acid; 7,8-Dihydropteroylglutamate  (cytoplasm)
   Genes: Q5NPZ9

3. folylpolyglutamate synthase (R00942), EC 6.3.2.17
   ATP; Adenosine 5'-triphosphate + L-Glutamate; L-Glutamic acid; L-Glutaminic acid; Glutamate + 2 H+;Hydron + Tetrahydrofolate; 5,6,7,8-Tetrahydrofolate; Tetrahydrofolic acid; THF; (6S)-Tetrahydrofolate; (6S)-Tetrahydrofolic acid; (6S)-THFA <-> ADP; Adenosine 5'-diphosphate + Orthophosphate; Phosphate; Phosphoric acid; Orthophosphoric acid + THF-L-glutamate; Tetrahydropteroyldiglutamate; (6S)-H4PteGlu2  (cytoplasm)
   Genes: Q5NPZ9

4. dihydrofolate reductase (R00939), EC 1.5.1.3
   NADPH; TPNH; Reduced nicotinamide adenine dinucleotide phosphate + H+;Hydron + Dihydrofolate; Dihydrofolic acid; 7,8-Dihydrofolate; 7,8-Dihydrofolic acid; 7,8-Dihydropteroylglutamate <-> NADP+; NADP; Nicotinamide adenine dinucleotide phosphate; beta-Nicotinamide adenine dinucleotide phosphate; TPN; Triphosphopyridine nucleotide; beta-NADP+ + Tetrahydrofolate; 5,6,7,8-Tetrahydrofolate; Tetrahydrofolic acid; THF; (6S)-Tetrahydrofolate; (6S)-Tetrahydrofolic acid; (6S)-THFA  (cytoplasm)
   Genes: Q5NQQ9

5. dihydrofolate reductase (R02236), EC 1.5.1.3
   NADP+; NADP; Nicotinamide adenine dinucleotide phosphate; beta-Nicotinamide adenine dinucleotide phosphate; TPN; Triphosphopyridine nucleotide; beta-NADP+ + H+;Hydron + Dihydrofolate; Dihydrofolic acid; 7,8-Dihydrofolate; 7,8-Dihydrofolic acid; 7,8-Dihydropteroylglutamate <-> NADPH; TPNH; Reduced nicotinamide adenine dinucleotide phosphate + Folate; Pteroylglutamic acid; Folic acid  (cytoplasm)
   Genes: Q5NQQ9

6. dihydrofolate reductase (R00940), EC 1.5.1.3
   2 NADPH; TPNH; Reduced nicotinamide adenine dinucleotide phosphate + Folate; Pteroylglutamic acid; Folic acid -> 2 NADP+; NADP; Nicotinamide adenine dinucleotide phosphate; beta-Nicotinamide adenine dinucleotide phosphate; TPN; Triphosphopyridine nucleotide; beta-NADP+ + Tetrahydrofolate; 5,6,7,8-Tetrahydrofolate; Tetrahydrofolic acid; THF; (6S)-Tetrahydrofolate; (6S)-Tetrahydrofolic acid; (6S)-THFA  (cytoplasm)
   Genes: Q5NQQ9

7. dihydrofolate reductase (R00936), EC 1.5.1.3
   NADH; DPNH; Reduced nicotinamide adenine dinucleotide + H+;Hydron + Dihydrofolate; Dihydrofolic acid; 7,8-Dihydrofolate; 7,8-Dihydrofolic acid; 7,8-Dihydropteroylglutamate <-> NAD+; NAD; Nicotinamide adenine dinucleotide; DPN; Diphosphopyridine nucleotide; Nadide; beta-NAD+ + Tetrahydrofolate; 5,6,7,8-Tetrahydrofolate; Tetrahydrofolic acid; THF; (6S)-Tetrahydrofolate; (6S)-Tetrahydrofolic acid; (6S)-THFA  (cytoplasm)
   Genes: Q5NQQ9

8. dihydrofolate reductase (R02235), EC 1.5.1.3
   NAD+; NAD; Nicotinamide adenine dinucleotide; DPN; Diphosphopyridine nucleotide; Nadide; beta-NAD+ + H+;Hydron + Dihydrofolate; Dihydrofolic acid; 7,8-Dihydrofolate; 7,8-Dihydrofolic acid; 7,8-Dihydropteroylglutamate <-> NADH; DPNH; Reduced nicotinamide adenine dinucleotide + Folate; Pteroylglutamic acid; Folic acid  (cytoplasm)
   Genes: Q5NQQ9

9. dihydrofolate reductase (R00937), EC 1.5.1.3
   2 NADH; DPNH; Reduced nicotinamide adenine dinucleotide + Folate; Pteroylglutamic acid; Folic acid -> 2 NAD+; NAD; Nicotinamide adenine dinucleotide; DPN; Diphosphopyridine nucleotide; Nadide; beta-NAD+ + Tetrahydrofolate; 5,6,7,8-Tetrahydrofolate; Tetrahydrofolic acid; THF; (6S)-Tetrahydrofolate; (6S)-Tetrahydrofolic acid; (6S)-THFA  (cytoplasm)
   Genes: Q5NQQ9

10. GTP cyclohydrolase I (R00428), EC 3.5.4.16
   H2O;Water + GTP; Guanosine 5'-triphosphate + 4 H+;Hydron -> Formamidopyrimidine nucleoside triphosphate  (cytoplasm)
   Genes: Q5NN57

11. GTP cyclohydrolase I (R05046), EC 3.5.4.16
   H2O;Water + Formamidopyrimidine nucleoside triphosphate -> Formate; Methanoic acid; Formic acid + H+;Hydron + 2,5-Diaminopyrimidine nucleoside triphosphate  (cytoplasm)
   Genes: Q5NN57

12. GTP cyclohydrolase I (R05048), EC 3.5.4.16
   2,5-Diaminopyrimidine nucleoside triphosphate -> 2,5-Diamino-6-(5'-triphosphoryl-3',4'-trihydroxy-2'-oxopentyl)-amino-4-oxopyrimidine  (cytoplasm)
   Genes: Q5NN57

13. GTP cyclohydrolase I (R04639), EC 3.5.4.16
   2,5-Diamino-6-(5'-triphosphoryl-3',4'-trihydroxy-2'-oxopentyl)-amino-4-oxopyrimidine -> H2O;Water + 4 H+;Hydron + 7,8-Dihydroneopterin 3'-triphosphate; 2-Amino-4-hydroxy-6-(erythro-1,2,3-trihydroxypropyl)dihydropteridine triphosphate; 6-(L-erythro-1,2-Dihydroxypropyl 3-triphosphate)-7,8-dihydropterin; 6-[(1S,2R)-1,2-Dihydroxy-3-triphosphooxypropyl]-7,8-dihydropterin  (cytoplasm)
   Genes: Q5NN57

14. alkaline phosphatase (R04620), EC 3.1.3.1
   3 H2O;Water + 7,8-Dihydroneopterin 3'-triphosphate; 2-Amino-4-hydroxy-6-(erythro-1,2,3-trihydroxypropyl)dihydropteridine triphosphate; 6-(L-erythro-1,2-Dihydroxypropyl 3-triphosphate)-7,8-dihydropterin; 6-[(1S,2R)-1,2-Dihydroxy-3-triphosphooxypropyl]-7,8-dihydropterin -> 3 Orthophosphate; Phosphate; Phosphoric acid; Orthophosphoric acid + 2 H+;Hydron + 2-Amino-4-hydroxy-6-(D-erythro-1,2,3-trihydroxypropyl)-7,8-dihydropteridine; Dihydroneopterin; 7,8-Dihydroneopterin  (cytoplasm)
   Genes: Q5NNZ8

15. dihydroneopterin aldolase (R03504), EC 4.1.2.25
   2-Amino-4-hydroxy-6-(D-erythro-1,2,3-trihydroxypropyl)-7,8-dihydropteridine; Dihydroneopterin; 7,8-Dihydroneopterin -> Glycolaldehyde; Hydroxyacetaldehyde + 2-Amino-4-hydroxy-6-hydroxymethyl-7,8-dihydropteridine  (cytoplasm)
   Genes: Q5NNM7

16. 2-amino-4-hydroxy-6-hydroxymethyldihydropteridine pyrophosphokinase (R03503), EC 2.7.6.3
   ATP; Adenosine 5'-triphosphate + 2-Amino-4-hydroxy-6-hydroxymethyl-7,8-dihydropteridine -> AMP; Adenosine 5'-monophosphate; Adenylic acid; Adenylate; 5'-AMP; 5'-Adenylic acid; 5'-Adenosine monophosphate; Adenosine 5'-phosphate + H+;Hydron + 2-Amino-7,8-dihydro-4-hydroxy-6-(diphosphooxymethyl)pteridine; 2-Amino-4-hydroxy-6-hydroxymethyl-7,8-dihydropteridine diphosphate; 7,8-Dihydropterin pyrophosphate  (cytoplasm)
   Genes: H2VFQ0

17. dihydropteroate synthase (R03067), EC 2.5.1.15
   4-Aminobenzoate; ABEE; 4-Aminobenzoic acid; p-Aminobenzoate + 2-Amino-7,8-dihydro-4-hydroxy-6-(diphosphooxymethyl)pteridine; 2-Amino-4-hydroxy-6-hydroxymethyl-7,8-dihydropteridine diphosphate; 7,8-Dihydropterin pyrophosphate -> Diphosphate; Diphosphoric acid; Pyrophosphate; Pyrophosphoric acid; PPi + Dihydropteroate; 7,8-Dihydropteroate  (cytoplasm)
   Genes: Q5NNT0

18. dihydropteroate synthase (R03066), EC 2.5.1.15
   4-Aminobenzoate; ABEE; 4-Aminobenzoic acid; p-Aminobenzoate + 2-Amino-4-hydroxy-6-hydroxymethyl-7,8-dihydropteridine -> H2O;Water + Dihydropteroate; 7,8-Dihydropteroate  (cytoplasm)
   Genes: Q5NNT0

19. 6-pyruvoyltetrahydropterin synthase (R04286), EC 4.2.3.12
   7,8-Dihydroneopterin 3'-triphosphate; 2-Amino-4-hydroxy-6-(erythro-1,2,3-trihydroxypropyl)dihydropteridine triphosphate; 6-(L-erythro-1,2-Dihydroxypropyl 3-triphosphate)-7,8-dihydropterin; 6-[(1S,2R)-1,2-Dihydroxy-3-triphosphooxypropyl]-7,8-dihydropterin -> Triphosphate; Triphosphoric acid; Tripolyphosphate; Inorganic triphosphate + 6-Pyruvoyltetrahydropterin; 6-(1,2-Dioxopropyl)-5,6,7,8-tetrahydropterin; 6-Pyruvoyl-5,6,7,8-tetrahydropterin  (cytoplasm)
   Genes: H2VFP1

20. aminodeoxychorismate lyase (R05553), EC 4.1.3.38
   4-Amino-4-deoxychorismate; ADC -> Pyruvate; Pyruvic acid; 2-Oxopropanoate; 2-Oxopropanoic acid; Pyroracemic acid + H+;Hydron + 4-Aminobenzoate; ABEE; 4-Aminobenzoic acid; p-Aminobenzoate  (cytoplasm)
   Genes: Q5NQN7